superpathway of 2,3-butanediol biosynthesis

Source: MetaCyc pathway diagram

Processes:
1. H+ + 2 pyruvate => (S)-2-acetolactate + CO2
   catalysed by: AHAS (IlvB, IlvH) (needs or is activated by FAD, thiamine diphosphate) (inhibited by (2R)-2,3-dihydroxy-3-methylbutanoate, val, ile, leu, 3-methyl-2-oxobutanoate); Als; BudB; acetohydroxy-acid synthase (IlvN, IlvB) (needs or is activated by Mg2+, thiamine diphosphate, a flavin) (inhibited by ile, val); AHASI (IlvN, IlvB) (needs or is activated by Mg2+, thiamine diphosphate, FAD) (inhibited by 2-oxobutanoate, leu, val); acetolactate synthase / acetohydroxybutanoate synthase (IlvH, IlvI) (needs or is activated by Mg2+, thiamine diphosphate, FAD) (inhibited by leu, val, sulfometuron methyl, ile); AHAS (IlvG, IlvM) (needs or is activated by FAD, thiamine diphosphate) (inhibited by sulfometuron methyl, glyoxylate)
2. A + H+ + (S)-2-acetolactate => diacetyl + A(H2) + CO2
3. NADH + diacetyl + H+ => (R)-acetoin + NAD+
4. (S)-2-acetolactate + H+ => (R)-acetoin + CO2
   catalysed by: AldB (needs or is activated by Zn2+, Mn2+, ile, leu, val); AldB; BudA
5. (R)-acetoin + NADH + H+ <=> NAD+ + (R,S)-2,3-butanediol
   catalysed by: BudC; diacetyl (acetoin) reductase
6. (R,S)-2,3-butanediol + NAD+ <=> (S)-acetoin + H+ + NADH
   catalysed by: YAL060W
7. diacetyl + NADH + H+ => NAD+ + (S)-acetoin
8. NADH + H+ + (S)-acetoin <=> NAD+ + (S,S)-2,3-butanediol
   catalysed by: diacetyl (acetoin) reductase; ButA (needs or is activated by Ba2+, Ca2+, Co2+, Mn2+) (inhibited by Cu2+, Hg2+); BudC
9. H+ + (R)-acetoin + NADH <=> NAD+ + (R,R)-2,3-butanediol
   catalysed by: (R-acetoin forming)-(R,R)-2,3-butanediol dehydrogenase; YAL060W

Identifier: PWY-6396
